A lipid-related gene of Danio rerio (LIPID MAPS Proteome Database).

Similarity: Belongs to the calycin superfamily. Fatty-acid binding protein (FABP) family.
GO function: lipid binding (IEA); transporter activity (IEA)
Domains: Calycin; Calycin-like; Cytosolic fatty-acid binding; Lipocalin/cytosolic fatty-acid binding domain

Name of this entry: rbp2a, retinol binding protein 2a, cellular (Danio rerio).